Capsid Modifications for Targeting and Improving the Efficacy of AAV Vectors.
Capsid Modifications for Targeting and Improving the Efficacy of AAV Vectors. Hildegard Büning, et al. Mol Ther Methods Clin Dev. 2019 Mar 15;12:248-265. PMC6378346, F4

The Life Cycle of AAV Vectors and the Basis of the Development of Tyrosine-, Serine/Threonine-, and Lysine-Modified Next Generation of Recombinant AAV Vectors(A) Following AAV2 binding to its primary cell surface receptor, heparan sulfate proteoglycan (HSPG), the vector interacts with human fibroblast growth factor receptor 1 (FGFR1) as one of the co-receptors to gain entry into cells via a Clathrin-coated pit, traffics through early and late endosomes and becomes phosphorylated by epidermal growth factor receptor protein tyrosine kinase (EGFR-PTK). Phosphorylation of the capsid is a signal for ubiquitination, following which a large fraction of AAV vectors is degraded by the cellular proteasome machinery, leading to impaired intracellular trafficking and inefficient nuclear entry of AAV2 vectors. Inhibitors of EGFR-PTK prevent phosphorylation of the capsid, bypassing the ubiquitination- and proteasome-mediated degradation pathway and thereby improving intracellular trafficking and nuclear transport of AAV2 vectors. (B) In addition to surface-exposed Y residues, surface-exposed specific serine (S) and threonine (T) residues on AAV capsids can also be phosphorylated, which is a signal for ubiquitination. Surface-exposed specific lysine (K) residues on AAV capsids can be ubiquitinated and subsequently degraded by the host cell proteasome machinery. Site-directed mutagenesis of these residues led to the generation of AAV2 vectors, which were more efficient.
